PRDX5: innate immunity interactions
Curated in InnateDB. Organism: Homo sapiens.

- APP physically associates with PRDX5 (physical association). protein array, PMID 21832049